MNXR198777: methanesulfonate monooxygenase (FMNH2)

Reaction: FMNH2 + methanesulfonate + O2 = FMN + formaldehyde + 2 H(+) + sulfite + H2O
Mass and charge balanced.
EC numbers: 1.14.14.34 (methanesulfonate monooxygenase (FMNH2))

The same reaction in each source database:
- MetaCyc RXN-18086: methanesulfonate + dioxygen + FMNH2 => formaldehyde + sulfite + FMN + H2O + 2 H+
- Rhea 29307: methanesulfonate + FMNH2 + O2 = FMN + sulfite + formaldehyde + H2O + 2 H(+)
